Reaction catalysed:
- glyoxylate + L-methionine = 4-methylsulfanyl-2-oxobutanoate + glycine
Rhea reactions: glyoxylate + L-methionine = 4-methylsulfanyl-2-oxobutanoate + glycine (RHEA:22884)
Cofactors recorded on its proteins: pyridoxal 5'-phosphate (4)
Pathways recorded on its proteins:
- Amino-acid degradation; L-lysine degradation via saccharopine pathway; glutaryl-CoA from L-lysine (4)

Swiss-Prot proteins (4 in 4 organisms):
- Bos taurus (Bovine): AADAT (Q5E9N4)
- Homo sapiens (Human): AADAT (Q8N5Z0)
- Mus musculus (Mouse): Aadat (Q9WVM8)
- Rattus norvegicus (Rat): Aadat (Q64602)

This is EC 2.6.1.73, methionine--glyoxylate transaminase.
Other names: MGAT
Class: Transferases (EC 2.-.-.-) > Transferring nitrogenous groups (EC 2.6.-.-) > Transaminases (EC 2.6.1.-)
Comments:
- L-Glutamate can also act as donor.
